Candidate Homo sapiens genes, from OCR of the figure and alias matching: PDK1, ACLY, CIC, RET

Caption: Role of mtETC in M1 macrophage polarization. LPS, IFN-γ and/or TNF-α (not shown here) stimulate reprogramming of macrophages toward the pro-inflammatory phenotype. During metabolic reprogramming, the TCA cycle is disrupted at two points (at the steps of α-ketoglutarate and malate conversion) resulting in the accumulation of citrate and succinate, disrupting the feeding of electrons to the mtETC. The interruption activates the “Warburg effect” and shifts the cellular metabolism towards aerobic glycolysis to meet the energy demands. This results in the upregulation of glycolytic enzymes, and lactate production. M1 macrophages upregulate PKM2, catalyzing in the conversion of PEP into pyruvate and promoting glycolysis. Succinate synthesis is promoted in M1 macrophages via the channeling of glutamine into the TCA cycle through GABA shunt and through anaplerosis. Oxidation of succinate to fumarate via C II during low OXPHOS conditions results in the transfer of electrons in the opposite direction toward C I, leading to RET that induces mtROS production, which activates HIF-1α. HIF-1α, a signaling molecule characteristic of the M1 phenotype, drives the production of pro-inflammatory cytokines, such as IL-1β. In M1 macrophages, oxidation of G6P is enhanced due to an increase in oxidative PPP which generates NADPH that is required for NOX-induced ROS (shown by broken black arrow), synthesis of fatty acids, and anti-oxidant defense mechanisms, and ribulose-5P that is required for nucleotide biosynthesis, and this occurs due to suppressed activity of CARKL. M1 macrophages show upregulation in the PDK1 enzyme, a regulatory enzyme that phosphorylates PDH that catalyses the conversion of pyruvate to acetyl coA. Pyruvate-derived acetyl CoA (shown by broken black arrow) enters into the TCA cycle that generates NADH which fuels mtETC. Reduction in IDH1 levels led to an increase in the synthesis of antimicrobial molecule i.e., itaconic acid (or Itaconate) via IRG1 from decarboxylation of aconitate. However, increased production of itaconate inhibits SDH activity. Furthermore, citrate is exported from the mitochondria via CIC, and broken down into oxaloacetate and acetyl CoA via ACLY. Acetyl CoA can be used as a substrate for fatty acid synthesis. Oxaloacetate is metabolized to pyruvate accompanied by NADPH and NO production. In M1 macrophages, iNOS activity is upregulated, resulting in the catabolism of arginine to citrulline and NO (shown by broken black arrow), the latter playing a crucial antimicrobial role in M1 macrophages. Citrulline is metabolized along with aspartate to generate argininosuccinate via ASS, which is further catalyzed into arginine and fumarate. Further, NO-induced nitrosylation of Fe–S proteins in C I, and C IV results in their inactivation resulting in low OXPHOS. The black solid arrows represent the movement of substrates, the broken blue arrows represent the activation of enzymatic and signaling pathways in M1 macrophages, and the broken red line represent the inhibition of the enzymes/pathways in M1 macrophages. Abbreviations used are: GLUT1, glucose transporter 1; CARKL, carbohydrate kinase-like protein; PPP, pentose phosphate pathway; G6P, glucose-6-phosphate; PKM2, pyruvate kinase M2; PDH, pyruvate dehydrogenase; PDK1, pyruvate dehydrogenase kinase 1; CIC, citrate carrier; IRG1, immune responsive gene 1; ASS, argininosuccinate synthase; GABA, γ-amino butyric acid; NOX, NADPH oxidase; mtROS, mitochondrial ROS; CIC, citrate carrier; ACLY, ATP-citrate lyase; NO, nitric oxide; iNOS, inducible NO synthase; ASS, argininosuccinate synthase; RET, reverse electron transfer; PEP, phosphoenolpyruvate. (For interpretation of the references to colour in this figure legend, the reader is referred to the Web version of this article.)
Paper: Mitochondrial electron transport chain in macrophage reprogramming: Potential role in antibacterial immune response. Manmohan Kumar, et al. Curr Res Immunol. 2024;5(NA). PMC10987323, F9
Pathway figure: MtETC in M1 macrophage polarization
